Mitochondrial unfolded-protein response
Caenorhabditis elegans pathway, WikiPathways WP525
Classified as: stress response pathway

"Mitochondria are required for numerous essential metabolic processes including the regulation of apoptosis; therefore, proper maintenance of the mitochondrial proteome is crucial. The protein-folding environment in mitochondria is challenged by organelle architecture, the presence of reactive oxygen species and the difficulties associated with assembly of the electron transport chain, which consists of components encoded by both the mitochondrial and the nuclear genomes. Mitochondria have dedicated molecular chaperones and proteases that promote proper protein folding, complex assembly and quality control. Work in cultured mammalian cells and Caenorhabditis elegans has yielded clues to the mechanisms linking perturbations in the protein-folding environment in the mitochondrial matrix to the expression of nuclear genes encoding mitochondrial proteins. Here, we review the current knowledge of this mitochondrial unfolded protein response (UPRmt), compare it with the better understood UPR of the endoplasmic reticulum and highlight its potential impact on development and disease." (Haynes and Ron 2010)

How the pathway is wired:
- UBL-5 -> UBL-5 [nucleus] (Mitochondrial stress promotes accumulation of GFP-tagged UBL-5 in nuclei of transgenic worms.; PMID 16816413)
- DVE-1 -> DVE-1 [nucleus] (Activation of the mitochondrial unfolded protein response (UPRmt) correlates temporally and spatially with nuclear redistribution of DVE-1.; PMID 17925224)
- SPG-7 [mitochondria] -| Unfolded Proteins [mitochondria] (SPG-7 is a mitochondrial membrane metalloprotease; knockdown of spg-7 by RNAi results in accumulation of mitochondrially localized GFP and specific upregulation of expression of nuclear-encoded, mitochondrial chaperone proteins HSP-6 and HSP-60 as determined by Phsp-6::GFP and Phsp-60::GFP transgene reporters (both by fluorescence microscopy and western blot) and by northern blot of endogenous hsp-6 mRNA; PMID 15280428)
- Unfolded Proteins [mitochondria] -> Protein Fragments [mitochondria] (catalysed by CLPP-1, ClpX-likeProtease/(K07A3.3), ClpX-likeProtease/(D2030.2); PMID 17925224, 20188671)
- Protein Fragments [mitochondria] -> Protein Fragments [mitochondria] (catalysed by HAF-1 [mitochondria]; PMID 20188671)
- Protein Fragments [mitochondria] stimulates GCN-2 (PMID 22719267)
- Protein Fragments [mitochondria] stimulates (UBL-5, DVE-1) (PMID 20188671)
- PHB-2 [mitochondria] -| Unfolded Proteins [mitochondria] (RNAi knockdown of phb-2 results in increased expression of the nuclear-encoded mitchondrial chaperone gene hsp-60, as indicated by expression of the Phsp-60::GFP reporter transgene; PMID 15280428)
- HSP-60 [mitochondria] -| Unfolded Proteins [mitochondria] (HSP-60 is the C. elegans ortholog of the mitochondrial chaperone protein HSP60. hsp-60 RNAi induces expression of the Phsp-6::GFP and Phsp-60::GFP transgenes, supporting the model of a negative feedback loop of mitochondrial chaperone expression.; HSP-6 is the C. elegans ortholog of the mitochondrial chaperone protein HSP70. hsp-6 RNAi induces expression of the Phsp-6::GFP and Phsp-60::GFP transgenes, supporting the model of a negative feedback loop of mitochondrial chaperone expression.; PMID 15280428)
- DVE-1:UBL-5 complex stimulates (hsp-60, hsp-6) (WormBase WBInteraction000520482; Activation of the UPRmt correlates with enhanced binding of DVE-1 to the promoters of mitochondrial chaperone genes. DVE-1 was found to bind the hsp-6 and hsp-60 gene promoters by Chromatin ImmunoPrecipitation (ChIP).; ubl-5 RNAi results in diminished expression of an hsp-6::GFP reporter and endogenous hsp-6. dve-1 RNAi also disrupts induction of endogenous hsp-6 expression induced by spg-7 RNAi, as determined by QRT-PCR.; RNAi knockdown of dve-1 prevents expression of a Phsp-60::GFP reporter transgene in response to the zc32 allele at 25 degrees Celsius, spg-7 RNAi, or exposure to Ethidium Bromide (all known to induce UPRmt and, hence, hsp-60 expression). dve-1 RNAi also disrupts induction of endogenous hsp-60 expression induced by spg-7 RNAi, as determined by QRT-PCR. ubl-5 RNAi results in diminished expression of an hsp-60::GFP reporter and endogenous hsp-60.; PMID 17925224, 16816413)
- ATFS-1 [mitochondria] -> ATFS-1 [mitochondria] (inhibited by Protein Fragments [mitochondria]; catalysed by TIMM-23, TOMM-40; Authors found a putative mitochondrial localization sequence at the N-terminus of ATFS-1 that, when fused to GFP, were sufficient to drive mitochondrial localization of GFP; PMID 22700657)
- ATFS-1 [mitochondria] -> ATFS-1 [nucleus] (catalysed by Protein Fragments [mitochondria]; PMID 20188671, 22700657)
- ATFS-1 [mitochondria] -> ATFS-1 Fragments [mitochondria] (catalysed by Lon Protease/ C34B2.6 (lonp-1); Translational fusion ATFS-1::GFP was nearly undetectable under normal conditions, although the atfs-1 was sufficient to drive GFP expression under normal conditions, suggesting constitutive degradation of ATFS-1; PMID 22700657)
- ATFS-1 [nucleus] stimulates dnj-10 [nucleus] (dnj-10 expression was found to be down-regulated in an atfs-1 knockout mutant; PMID 22700657)
- ATFS-1 [nucleus] stimulates (hsp-60, hsp-6) (atfs-1 (ZC376.7) RNAi abolishes expression of an Phsp-60::GFP reporter transgene in response to the zc32 mutation or RNAi of the hsp-6 or spg-7 genes.; Unlike wild-type worms, atfs-1(tm4525) (deletion mutation of atfs-1) animals were unable to induce hsp-60pr::gfp when raised on spg-7(RNAi), a mitochondrial protease required for ETC quality control and mitochondrial ribosome biogenesis. atfs-1(tm4525) knockout mutants failed to induce expression of endogenous hsp-60 in response to spg-7 RNAi, as determined by RT-PCR.; atfs-1 (ZC376.7) RNAi attenutates the induction of endogenous hsp-6 expression in response to spg-7 RNAi.; PMID 22700657, 22719267, 20188671)
- dnj-10 [nucleus] drives transcription or translation of dnj-10 [nucleus]
- Ethidium Bromide stimulates (hsp-60, hsp-6) (Ethidium bromide preferentially impairs replication and transcription of the mitochondrial genome, reducing synthesis of mitochondrially encoded polypeptides. Exposing worms to ethidium bromide results in specific upregulation of expression of the hsp-6 and hsp-60 genes, encoding mitochondrial chaperone proteins, as determined by Northern blot of endogenous hsp-6 as well as increased expression of the Phsp-6::GFP and Phsp-60::GFP transgenes; PMID 15280428)
- Paraquat stimulates hsp-60 [nucleus] (Paraquat induces expression of the nuclear-encoded mitochondrial chaperone gene hsp-60, as indicated by expression of the Phsp-60::GFP reporter transgene; PMID 15280428)
- Mitochondrial Chaperone Genes [nucleus] -> Mitochondrial Chaperones (HSP-60, HSP-6)
- Mitochondrial Chaperones (HSP-60, HSP-6) -> Mitochondrial Chaperones (HSP-60, HSP-6)
- eIF2-alpha(Y37E3.10) (eif-2alpha) -> eIF2-alpha(Y37E3.10) (eif-2alpha) (catalysed by GCN-2; PMID 22719267)
- eIF2-alpha(Y37E3.10) (eif-2alpha) -> eIF2-alpha(Y37E3.10) (eif-2alpha) (catalysed by GSP-1; PMID 22719267)
- eIF2-alpha(Y37E3.10) (eif-2alpha) -| [translation]
- hsp-6 [nucleus] drives transcription or translation of hsp-6 [nucleus]

Members (18): hsp-60, lonp-1, tomm-40, phb-2, dnj-10, spg-7, gcn-2, ubl-5, clpp-1, K07A3.3, atfs-1, hsp-6, D2030.2, haf-1, gsp-1, eif-2alpha, dve-1, timm-23

Compounds: ATFS-1 Fragments, Ethidium Bromide, Paraquat, Protein Fragments

Linked pathways: translation
Diagram labels: Mitochondrion; Protein Conformational Stress (Unfolded Proteins); Nucleus
Notes on components:
- PHB-2: PHB-2, along with PHB-1, forms the mitochondrial inner membrane Prohibitin complex which is implicated in assembly of components of the respiratory chain.
- HAF-1: haf-1, a gene encoding a mitochondria-localized ATP-binding cassestte protein, is required for signaling within the mitochondrial unfolded protein response (UPTmt) and for coping with misfolded protein stress. Peptide efflux from isolated mitochondria was ATP dependent and required HAF-1 and the protease ClpP.
- GSP-1: gsp-1 encodes a protein phosphatase homologous to the yeast phosphatase required for eIF2-alpha dephosphorylation.
Literature for components:
- PHB-2: PMID 15280428
References:
- Pellegrino MW et al. (2013) Signaling the mitochondrial unfolded protein response. Biochim Biophys Acta. PMID 22445420
- Haynes CM et al. (2010) The matrix peptide exporter HAF-1 signals a mitochondrial UPR by activating the transcription factor ZC376.7 in C. elegans. Mol Cell. PMID 20188671
- Benedetti C et al. (2006) Ubiquitin-like protein 5 positively regulates chaperone gene expression in the mitochondrial unfolded protein response. Genetics. PMID 16816413
- Haynes CM et al. (2007) ClpP mediates activation of a mitochondrial unfolded protein response in C. elegans. Dev Cell. PMID 17925224
- Yoneda T et al. (2004) Compartment-specific perturbation of protein handling activates genes encoding mitochondrial chaperones. J Cell Sci. PMID 15280428
- Broadley SA et al. (2008) Mitochondrial stress signaling: a pathway unfolds. Trends Cell Biol. PMID 18068368
- Baker BM et al. (2012) Protective coupling of mitochondrial function and protein synthesis via the eIF2α kinase GCN-2. PLoS Genet. PMID 22719267
- Haynes CM et al. (2010) The mitochondrial UPR - protecting organelle protein homeostasis. J Cell Sci. PMID 21048161
- Nargund AM et al. (2012) Mitochondrial import efficiency of ATFS-1 regulates mitochondrial UPR activation. Science. PMID 22700657